Data on one enzyme class from the literature (BRENDA)
Reaction: Transfers an alpha-D-xylosyl residue from UDP-D-xylose to a glucose residue in xyloglucan, forming an alpha-(1->6)-D-xylosyl-D-glucose linkage

Hayashi, T.; Koyama, T.; Matsuda, K. Formation of UDP-xylose and xyloglucan in soybean Golgi membranes (1988), Plant Physiol., 87, 341-345.
Organisms: Glycine max
Natural substrates and products: UDP-D-xylose + xyloglucan -> ? (involved in xyloglucan biosynthesis of higher plants)
Substrates and products: UDP-D-xylose + (glucosyl)xyloglucan -> UDP + (xylosyl-glucosyl)xyloglucan (transfers an alpha-D-xylosyl residue from UDP-D-xylose to a glucose residue in xyloglucan)
Activators (+): UDPglucose
Localisation: Golgi membrane
Source tissue: hypocotyl (elongation region)

Hayashi, T.; Matsuda, K. Biosynthesis of xyloglucan in suspension-cultured soybean cells. Occurrence and some properties of xyloglucan 4-beta-D-glucosyltransferase and 6-alpha-D-xylosyltransferase (1981), J. Biol. Chem., 256, 11117-11122.
Organisms: Glycine max
Natural substrates and products: UDP-D-xylose + xyloglucan -> ? (responsible for xyloglucan side-chain formation)
Substrates and products: UDP-D-xylose + (glucosyl)xyloglucan -> UDP + (xylosyl-glucosyl)xyloglucan (no acceptors are cello-oligosaccharides and fragment oligosaccharides from endoglucanase digest; product: forms an alpha-1,6-D-xylosyl-D-glucose linkage); UDP-D-xylose + (glucosyl)xyloglucan -> UDP + (xylosyl-glucosyl)xyloglucan (other xylosyl-acceptors are beta-1,3-glucan and xylan; product: forms an alpha-1,6-D-xylosyl-D-glucose linkage); UDP-D-xylose + (glucosyl)xyloglucan -> UDP + (xylosyl-glucosyl)xyloglucan (transfers an alpha-D-xylosyl residue from UDP-D-xylose to a glucose residue in xyloglucan; product: forms an alpha-1,6-D-xylosyl-D-glucose linkage)
Metals and ions: Mg2+ (activation, can replace Mn2+ to some extent); Mn2+ (activation); Mn2+ (10 mM)
Activators (+): GDP-D-glucose (activation); GDP-D-glucose (about half as effective as UDPglucose, in concentrations exceeding UDPxylose); TDPglucose (activation, as effective as UDPglucose, in concentrations exceeding UDPxylose); UDPglucose (activation, xylose is effectively incorporated in the presence of UDPglucose, the transfer must be preceded by elongation of the beta-1,4-glucan-backbone, because xylosyl residues constitute the side chains, in concentrations exceeding UDPxylose, no activation by CDPglucose or ADPglucose)
Inhibitors (-): Detergents (no solubilization possible due to this inhibition); EDTA (weak); no inhibition by tunicamycin, ATP or GTP; phosphate buffer; Tris-HCl buffer
KM: kinetic study
Localisation: membrane
Source tissue: cell suspension culture
pH optimum: 6 (incorporation of xylosyl residues into polymeric acceptors); 6.5-7 (UDPglucose + UDPxylose)
Temperature optimum: 35 °C
Stability: DTT, 1 mM, EDTA, 1 mM, sucrose, 0.4 M, bovine serum albumin, 0.1%, stabilize

White, A.R.; Xin, Y.; Pezeshk, V. Xyloglucan glucosyltransferase in Golgi membranes from Pisum sativum (pea) (1993), Biochem. J., 294, 231-238.
Organisms: Pisum sativum
Substrates and products: UDP-D-xylose + (glucosyl)xyloglucan -> UDP + (xylosyl-glucosyl)xyloglucan (transfers an alpha-D-xylosyl residue from UDP-D-xylose to a glucose residue in xyloglucan)
Metals and ions: Mn2+ (activation)
Localisation: Golgi membrane
Source tissue: seedling

Hayashi, T.; Matsuda, K. Biosynthesis of xyloglucan in suspension-cultured soybean cells. Evidence that the enzyme system of xyloglucan synthesis does not contain beta-1,4-glucan 4-beta-glucosyltransferase activity (EC 2.4.1.12) (1981), Plant Cell Physiol., 22, 1571-1584.
Organisms: Glycine max
Substrates and products: UDP-D-xylose + (glucosyl)xyloglucan -> UDP + (xylosyl-glucosyl)xyloglucan (xylosyl-transfer is closely linked to glucosyl-transfer (EC 2.4.1.168)); UDP-D-xylose + (glucosyl)xyloglucan -> UDP + (xylosyl-glucosyl)xyloglucan (transfers an alpha-D-xylosyl residue from UDP-D-xylose to a glucose residue in xyloglucan)
Inhibitors (-): GDPglucose (weak)
Localisation: membrane
Source tissue: cell suspension culture
Storage: 0°C, crude membrane-bound enzyme preparation, 1 day

Marry, M.; Cavalier, D.M.; Schnurr, J.K.; Netland, J.; Yang, Z.; Pezeshk, V.; York, W.S.; Pauly, M.; White, A.R. Structural characterization of chemically and enzymatically derived standard oligosaccharides isolated from partially purified tamarind xyloglucan (2002), Carbohydr. Polym., 51, 347-356.
Organisms: Tamarindus indica
Substrates and products: UDP-D-xylose + (glucosyl)xyloglucan -> UDP + (xylosyl-glucosyl)xyloglucan (standard oligosaccharides for enzyme assay)

Campbell, R.E.; Brett, C.T.; Hillman, J.R. A xylosyltransferase involved in the synthesis of a protein-associated xyloglucan in suspension-cultured dwarf-French-bean (Phaseolus vulgaris) cells and its interaction with a glucosyltransferase (1988), Biochem. J., 253, 795-800.
Organisms: Phaseolus vulgaris
Substrates and products: UDP-D-xylose + (glucosyl)xyloglucan -> UDP + (xylosyl-glucosyl)xyloglucan (GDP-D-glucose or GDP-D-mannose cannot replace UDPxylose)
Metals and ions: Ca2+ (activation, can replace Mn2+ to some extent); Co2+ (activation, can replace Mn2+ to some extent); Mg2+ (activation, can replace Mn2+ to some extent); Mn2+ (activation)
Activators (+): GDP-D-glucose (activation); GDP-D-glucose (protection); GDP-D-mannose (activation, protection); UDPglucose (2 mM)
Inhibitors (-): Cu2+
Localisation: membrane
Source tissue: cell suspension culture
pH optimum: 7 (broad)

Zabotina, O.A.; van de Ven, W.T.; Freshour, G.; Drakakaki, G.; Cavalier, D.; Mouille, G.; Hahn, M.G.; Keegstra, K.; Raikhel, N.V. Arabidopsis XXT5 gene encodes a putative alpha-1,6-xylosyltransferase that is involved in xyloglucan biosynthesis (2008), Plant J., 56, 101-115.
Organisms: Arabidopsis thaliana
Natural substrates and products: UDP-D-xylose + (glucosyl)xyloglucan -> UDP + (xylosyl-glucosyl)xyloglucan (product: reduction of xyloglucan content (reduced glucan backbone substitution with xylose) in plants that lack functional XXT5 can be complemented by transformation with recombinant XXT5)
Substrates and products: no xylosyltransferase activity in vitro after expression in either Pichia pastoris or Sf21 insect cells using UDP-xylose and a broad range of putative acceptors
Localisation: Golgi apparatus (immunolocalization of recombinant enzyme using tag-specific antibody, predicted Golgi-resident type-II membrane protein)
Source tissue: cauline leaf (high expression level, revealed by Reverse Transcription-PCR); plant (expressed in all major organs, revealed by Reverse Transcription-PCR); root (high expression level, revealed by Reverse Transcription-PCR, shorter root hair and less root tissue xyloglucan detectable upon lack of XXT5); seed vessel (silique, lowest expression level, revealed by Reverse Transcription-PCR); stem (high expression level, revealed by Reverse Transcription-PCR)
Molecular weight: 51000 Da (predicted from primary structure)
Cloning: in pENTR/D-TOPO downstream of cauliflower mosaic virus 35S promoter for recombination with pEarleyGate 201 and Agrobacterium tumefacies strain GV3101-mediated transformation (floral-flip), expression with hemagglutinin (HA) tag

Vuttipongchaikij, S.; Brocklehurst, D.; Steele-King, C.; Ashford, D.A.; Gomez, L.D.; McQueen-Mason, S.J. Arabidopsis GT34 family contains five xyloglucan alpha-1,6-xylosyltransferases (2012), New Phytol., 195, 585-595.
Organisms: Arabidopsis thaliana
Substrates and products: UDP-D-xylose + (glucosyl)xyloglucan -> UDP + (xylosyl-glucosyl)xyloglucan
Function: malfunction (double mutants for either xxt2 or xxt5 have a large impact on XyG content, structure and size distribution); malfunction (overexpression of XXT3, is able to restore XyG epitopes in xxt2, xxt5 and xxt2 xxt5 double knockouts, suggesting that it also encodes a protein with XXT activity)
pH optimum: 6.9 (assay at)
Temperature optimum: 30 °C (assay at)
Cloning: expressed in Escherichia coli as a truncated protein lacking the N-terminal transmembrane domain as GST-fusion protein

Chou, Y.H.; Pogorelko, G.; Zabotina, O.A. Xyloglucan xylosyltransferases XXT1, XXT2, and XXT5 and the glucan synthase CSLC4 form Golgi-localized multiprotein complexes (2012), Plant Physiol., 159, 1355-1366.
Organisms: Arabidopsis thaliana
Localisation: Golgi membrane (complex formation in vivo and potential physical interactions among three xylosyltransferases, XXT1, XXT2, and XXT5, and a glucan synthase, CSLC4 is shown in the Golgi membrane in Arabidopsis cells)
Subunits: heterodimer (existence of heterocomplex XXT1-XXT2 is demonstrated); heterodimer (existence of heterocomplexes XXT2-XXT5 and XXT1-XXT2 are demonstrated); heterodimer (existence of heterocomplexes XXT2-XXT5 and XXT5-CSLC4 are demonstrated); homodimer (existence of homocomplex XXT2-XXT2 is shown)

Wang, C.; Li, S.; Ng, S.; Zhang, B.; Zhou, Y.; Whelan, J.; Wu, P.; Shou, H. Mutation in xyloglucan 6-xylosytransferase results in abnormal root hair development in Oryza sativa (2014), J. Exp. Bot., 65, 4149-4157.
Organisms: Oryza sativa
Natural substrates and products: UDP-D-xylose + (glucosyl)xyloglucan -> UDP + (xylosyl-glucosyl)xyloglucan
Function: physiological function (the enzyme maintains cell wall structure and tensile strength in rice)
Source tissue: hairy root; root epidermal cell

Enzyme: EC 2.4.2.39: xyloglucan 6-xylosyltransferase.
Synonyms: At1g74380, EC2.4.1.169, XXT1, XXT2, XXT4, XXT5, xyloglucan 6-alpha-D-xylosyltransferase, xyloglucan alpha-1,6-xylosyltransferase, xyloglucan xylosyltransferase1, xylosyltransferase, uridine diphosphoxylose-xyloglucan 6alpha-
MetaCyc pathways: xyloglucan biosynthesis
Hayashi 1981a, Protein: soy bean
White 1993, Protein: pea, cv. Alaska or Caprice
Marry 2002, Protein: tamarind
Campbell 1988, Protein: dwarf-french-bean, cv. Canadian Wonder
Zabotina 2008, Protein: XXT5 (Q9CA75)
Zabotina 2008, Names used: At1g74380; XXT5 (putative xyloglycan xylosylransferase)
Vuttipongchaikij 2012, Protein: XXT2 (O22775), XXT5 (Q9CA75), CSLC4 (Q9LJP4), XXT1 (Q9LZJ3)
Vuttipongchaikij 2012, Names used: XXT1; XXT2; XXT4; XXT5; xyloglucan alpha-1,6-xylosyltransferase
Chou 2012, Protein: XXT2 (O22775), XXT5 (Q9CA75), XXT1 (Q9LZJ3)
Chou 2012, Names used: XXT1; XXT2; XXT5
Wang 2014, Names used: XXT1; xyloglucan xylosyltransferase1